Organism: Helicobacter pylori (strain DSM 105292 / G27)

Member: Serine hydroxymethyltransferase, gene glyA (HPG27_169), UniProt B5Z9V7, EC 2.1.2.1
  (6R)-5,10-methylene-5,6,7,8-tetrahydrofolate + glycine + H2O = (6S)-5,6,7,8-tetrahydrofolate + L-serine [RHEA:15481]
  Cofactors: pyridoxal 5'-phosphate
  Location: Cytoplasm
  Evidence for the pathway: by sequence model

Pathway: tetrahydrofolate interconversion (one-carbon metabolism) in Helicobacter pylori (strain DSM 105292 / G27).
